S100B
Organism: Homo sapiens
Identifier: P04271
Protein name: Protein S100-B

Regulation collected from pathway and interaction resources:
1. TP53 (Cellular tumor antigen p53) inhibits S100B [HPRD, IntAct, SPIKE, Wang; PMID 10876243, 11527429, 20591429, 31837246, 16713569]
2. STK38 (Serine/threonine-protein kinase 38) acts on S100B [HINT, HPRD, PhosphoPoint; PMID 14661952, 9774336]
3. GUCY2D (Retinal guanylyl cyclase 1) acts on S100B [HPRD, PhosphoPoint; PMID 15556616]
4. NFIA (Nuclear factor 1 A-type) acts on S100B [SPIKE; PMID 1321139]
5. Signalling regulators without a cited paper, each activates S100B: IFNG [Wang]
6. HOXC11 (Homeobox protein Hox-C11) induces transcription of S100B [ExTRI, GEREDB, SIGNOR, TRRUST, DoRothEA confidence D; PMID 17488478, 20145129, 21654685]
7. TP53 (Cellular tumor antigen p53) activates (majority of sources) or inhibits S100B [DoRothEA-A, ExTRI, PAZAR, RegNetwork, TFactS, TRED, TRRUST, DoRothEA confidence A; PMID 15178678, 20587415, 21546003]
8. HOXC6 (Homeobox protein Hox-C6) induces transcription of S100B [ExTRI, GEREDB, SIGNOR; PMID 17488478]
9. TEAD4 (Transcriptional enhancer factor TEF-3) induces transcription of S100B [ExTRI, NTNU.Curated; PMID 12388300]
10. TFAP2A (Transcription factor AP-2-alpha) induces transcription of S100B [DoRothEA-A, NFIRegulomeDB, PAZAR, DoRothEA confidence A; PMID 1321139]
11. hsa-miR-296 targets the mRNA of S100B [miRTarBase; PMID 27186401]
12. hsa-miR-29a-3p targets the mRNA of S100B [miRTarBase; PMID 19102781]
13. hsa-miR-29b targets the mRNA of S100B [miRTarBase; PMID 19102781]
14. Small molecules without a cited paper, each acts on S100B: 2733335 [CancerDrugsDB]
15. Binding partners, no direction known: ANXA6 [HPRD, SPIKE; PMID 9883272, 16189514]; CACYBP [HPRD, SPIKE; PMID 12042313, 16189514]; CAPZA1 [HINT, HPRD, IntAct; PMID 12470955, 12480931, 31837246]; GFAP [HPRD, SPIKE; PMID 10510252, 16189514]; MAPT [BioGRID, HINT, HPRD; PMID 11264299, 2833519]; MDM2 [HINT, Lit-BM-17; PMID 17010455, 20591429]; NDRG1 [HPRD, SPIKE; PMID 12493777, 16189514]; S100A1 [HINT, HPRD, HuRI, IntAct, Lit-BM-17, SPIKE; PMID 10913138, 26871637, 29997244, 9925766, 16189514, 21516116, 25416956, 32296183, 32814053]; S100A11 [HPRD, Lit-BM-17, SPIKE; PMID 10913138, 16189514]; S100A2 [HINT, HuRI, IntAct; PMID 26871637, 25416956, 32296183]; S100A4 [HINT, HuRI, IntAct; PMID 26496610, 21516116, 25416956, 32296183]; S100A6 [HINT, HPRD, IntAct, Lit-BM-17, SPIKE; PMID 10913138, 29997244, 9925766, 16189514]; S100B [BioGRID, HINT, HPRD, HuRI, IntAct, Lit-BM-17; PMID 9519411, 10913138, 12480931, 17660747, 18384084, 20077460, 20950652, 24063890, 25945582, 26527685, 26871637, 35914814, 9335118, 9925766, 25416956, 27107012, 32296183]; S100P [HINT, HuRI, IntAct; PMID 26496610, 25416956, 32296183]; SPG21 [HuRI, IntAct; PMID 25416956, 31515488, 32296183]

Intercellular roles and location: extracellular, intracellular, ligand, secreted
NetPath pathways: Interleukin-1 (IL-1)